Organism: Rhizobium meliloti (strain 1021) (Ensifer meliloti) (Sinorhizobium meliloti)

Sub-pathway: 2-dehydro-3-deoxy-D-gluconate from pectin
Step 4 of 5: 4-deoxy-L-threo-5-hexosulose-uronate ketol-isomerase 1, gene kduI1 (RA0113), UniProt Q930T2, EC 5.3.1.17
  5-dehydro-4-deoxy-D-glucuronate = 3-deoxy-D-glycero-2,5-hexodiulosonate [RHEA:23896]
  Cofactors: Zn(2+)
Step 4 of 5: 4-deoxy-L-threo-5-hexosulose-uronate ketol-isomerase 2, gene kduI2 (RB0925), UniProt Q92V09, EC 5.3.1.17
  5-dehydro-4-deoxy-D-glucuronate = 3-deoxy-D-glycero-2,5-hexodiulosonate [RHEA:23896]
  Cofactors: Zn(2+)

Pathway: pectin degradation (glycan metabolism) in Rhizobium meliloti (strain 1021) (Ensifer meliloti) (Sinorhizobium meliloti).
